Caption: Roles of the CAS gene family and AOX in the plant response to stress conditions. In Arabidopsis, environmental stress, such as salt stress, leads to cyanide accumulation in the cytoplasm due to the hydrolysis of cyanohydrin and as a byproduct of ethylene synthesis. Previous studies have shown that CYS-C1 plays a major role in cyanide detoxification in the mitochondria, while CYS-D1 and CYS-D2 play a role in the cytoplasm []. The results of this study indicate that CYS-C1 is a key member of the CAS gene family involved in cyanide detoxification. Notably, AOX plays an active role in respiratory homeostasis when plants are exposed to stress conditions, especially when the cytochrome c pathway is damaged by adverse conditions and toxic chemicals such as HCN and H2S. Therefore, it can be concluded that CAS and AOX synergistically contribute to the tolerance of Arabidopsis seeds and seedlings to salt stress
Paper: The role of cyanoalanine synthase and alternative oxidase in promoting salt stress tolerance in Arabidopsis thaliana. Fei Xu, et al. BMC Plant Biol. 2023;23:163. PMC10041793, F6
Pathway figure: Cyanoalanine synthase and alternative oxidase in promoting salt stress tolerance in Arabidopsis thaliana
